# STX3 (syntaxin 3)

Organism: Homo sapiens
Source: PhosphoSitePlus regulatory sites

Modified sites with a known effect (1):
- T14 phosphorylation: QLKAKQLtQDDDTDA | function: molecular association, regulation; protein conformation | protein binding: VAMP2 (induced); STXBP1 (disrupted); SNAP-25 (induced) | PMID 35661757

Protein type: Cell adhesion; Membrane protein, integral; Vesicle
UniProt: Q13277
